Pathway figure: Feedback signaling following mTORC1 inhibition
Paper: Navigating the Therapeutic Complexity of PI3K Pathway Inhibition in Melanoma. Lawrence N. Kwong, et al. Clin Cancer Res. ;19(19):10.1158/1078-0432.CCR-13-0142. PMC3811159, F2
Text mining of the figure suggests these Mus musculus genes: Igf1r, Irs1, Mtor

Caption: Feedback signaling following mTORC1 inhibition. (A) The baseline status of the PI3K signaling cascade, indicating negative feedback from p70S6K to IRS1. (B) Inhibition of mTORC1 blocks the negative feedback loop, activating IRS1, and leading to PI3K and AKT activation. (C) Paradoxical activation of PI3K and AKT in the setting of mTORC1 inhibition can be overcome by dual PI3K/mTOR inhibitors, which also inhibit PI3K, or dual mTORC1/2 inhibitors, which block mTORC2-mediated AKT activation.
